L-threonine biosynthesis in Listeria welshimeri serovar 6b (strain ATCC 35897 / DSM 20650 / CCUG 15529 / CIP 8149 / NCTC 11857 / SLCC 5334 / V8)

Class: Amino-acid biosynthesis

Sub-pathway: L-threonine from L-aspartate
Step 4 of 5: Homoserine kinase, gene thrB (lwe2494), UniProt A0ALN0, EC 2.7.1.39
  L-homoserine + ATP = O-phospho-L-homoserine + ADP + H(+) [RHEA:13985]
  Location: Cytoplasm
  Evidence for the pathway: by sequence model
